Pathway: glycerophospholipid metabolism
Organism: Rickettsia akari (strain Hartford)

Class: Membrane lipid metabolism

Member: Glycerol-3-phosphate dehydrogenase [NAD(P)+], gene gpsA (A1C_03310), UniProt A8GNH3, EC 1.1.1.94
  dihydroxyacetone phosphate + NADH + H(+) => sn-glycerol 3-phosphate + NAD(+) [RHEA:11092]
  dihydroxyacetone phosphate + NADPH + H(+) => sn-glycerol 3-phosphate + NADP(+) [RHEA:11096]
  Location: Cytoplasm
  Evidence for the pathway: by sequence model
